Causal activity model. Organism: Dictyostelium discoideum.

1. G protein activity, enabled by rab1A [GO_REF:0000002, GO_REF:0000033]
   occurs in: pseudopodium [PMID 21551065]
   part of: pseudopodium assembly [PMID 21551065]
   directly positively regulates (+) step 2 (qkgA-1 protein kinase activity) [PMID 21551065]

2. protein kinase activity, enabled by qkgA-1 [PMID 21551065]
   occurs in: pseudopodium [PMID 21551065]
   part of: pseudopodium assembly [PMID 21551065]
   is causally upstream of, positive effect (+) step 3 (abpC actin filament binding) [PMID 21551065]

3. actin filament binding, enabled by abpC [PMID 9545201]
   occurs in: pseudopodium [PMID 18269770]
   part of: pseudopodium assembly [PMID 21551065]

Gene products: abpC, qkgA-1, rab1A

Model: roco2 collaboration DCR